Candidate Homo sapiens genes, from OCR of the figure and alias matching: FER, NIN, AKAP6, CTNND1, RANGAP1, MGAT3, UCN3

Caption: Ingenuity Pathway Analysis identified ERK as the Top network signaling Hub where the shaded shapes indicate the candidate genes from the present study. RANGAP1 is found in the ERK pathway. Dotted line indicates an indirect cellular interaction and solid lines indicate a physical interaction between genes. Genes are identified with their HUGO symbol. Dotted line indicates an indirect cellular interaction and solid lines indicate a physical interaction (acts on or inhibits) between genes. Different shapes (diamond, circle or rectangles) of the nodes represent functional classification of the genes.
Paper: Detecting gene-gene interactions in prostate disease in African American men. R Renee Reams, et al. Infect Agent Cancer. 2011;6(Suppl 2):S1-S1. PMC3194179, F2
Pathway figure: Ingenuity Pathway Analysis identified ERK as the Top network signaling Hub where the shaded shapes indicate the candidate genes from the present study
